WP4545 (SBML model, repository egonw/lipidmaps-wp-curation) (part 2 of 2)
Converted automatically from a diagram. The converter did not recognize some arrows, so a reaction below may stand for an inhibition or another kind of link.

Publication: PMID 31698146, PMID 27068984

The Oxysterol group of compounds are oxygenated derivatives of cholesterol or its sterol precursors, e.g. 7-dehydrocholesterol (7-DHC) or desmosterol. There are three mechanisms leading to the formation of oxysterols: 1) Enzymatically (first steps of sterol metabolism, being intermediates for the formation of steroid hormones, bile acids and 1,25-dihydroxyvitamin D3), 2) Non-enzymatically by encountering reactive oxygen species (ROS), providing a second pool of metabolites (this pool also includes oxidized cholesterol molecules taken in from diet), see https://www.wikipathways.org/instance/WP5064, and 3) Generation by the gut microflora and uptake through the enterohepatic circulation.
Previously oxysterols where though to be inactive metabolic intermediates, however recent findings have established that these metabolites are involved in cholesterol homoeostasis, can be ligands to nuclear and G protein-coupled receptors and biomarkers of diseases (for example Niemann-Pick disease).
This pathway drawing was inspired by Figure 3 of the review article by Griffiths et al. 2016, and has been extended with immune system, receptor agonists, steroidal alkaloid and biomarker information from the same paper. This pathway has been updated with Figure 1 from Griffiths et al. 2020 (green areas), Figure 2 (yellow area) and Figure 3 (blue area).
[-:-] Unknown node in line: Comment [CONVERSION:idd752bad7] Interaction is not connected [CATALYSIS:f1c4f] Interaction is not connected [LINE:b384f] Invalid interaction type. [STIMULATION:f8e43] Invalid interaction type. [LINE:fc89c] Invalid interaction type. [LINE:bdd99] Invalid interaction type. [STIMULATION:bbcfc] Invalid interaction type. [STIMULATION:ec457] Invalid interaction type. [LINE:b6096] Invalid interaction type. [LINE:f16ad] Invalid interaction type. [LINE:c5cc4] Invalid interaction type. [STIMULATION:f8548] Interaction can not connect two anchors. [ARROW:b87f2] Invalid interaction type "ARROW" as an output from reaction. [CATALYSIS:id8bb0fa0a] Interaction edge is invalid (one end is not connected). [ARROW:fb85e] Invalid interaction type "ARROW" as an output from reaction. [ARROW:a9651] Invalid interaction type "ARROW" as an output from reaction. [ARROW:f4c27] Invalid interaction type "ARROW" as an output from reaction. [ARROW:eefbe] Invalid interaction type "ARROW" as an output from reaction. [ARROW:c1d32] Invalid interaction type "ARROW" as an output from reaction. [ARROW:fd695] Invalid interaction type "ARROW" as an output from reaction. [ARROW:d679f] Invalid interaction type "ARROW" as an output from reaction. [STIMULATION:dd8ce] Interaction can not connect two anchors. [ARROW:e62e7] Invalid interaction type "ARROW" as an output from reaction. [ARROW:e2906] Invalid interaction type "ARROW" as an output from reaction. [ARROW:af847] Invalid interaction type "ARROW" as an output from reaction. [Label:bc113] Label cannot be part of reaction. Tranforming to Unknown [Label:c4bca] Label cannot be part of reaction. Tranforming to Unknown [Label:e9805] Label cannot be part of reaction. Tranforming to Unknown [Label:ebe2e] Label cannot be part of reaction. Tranforming to Unknown [Label:e4ea9] Label cannot be part of reaction. Tranforming to Unknown [Label:eecb3] Label cannot be part of reaction. Tranforming to Unknown [Label:da1d0] Label cannot be part of reaction. Tranforming to Unknown [Label:c2f8f] Label cannot be part of reaction. Tranforming to Unknown [Label:c67d5] Label cannot be part of reaction. Tranforming to Unknown [Label:c751b] Label cannot be part of reaction. Tranforming to Unknown [-:-] Miriam data (PUBMED: 31698146) for f6fd9 already exists. Ignoring... [HeterodimerAssociationReaction:bd9bf] Reaction should contain at least 2 reactants. GraphId: bd9bf [HeterodimerAssociationReaction:ae9da] Reaction should contain at least 2 reactants. GraphId: ae9da [HeterodimerAssociationReaction:dfc07] Reaction should contain at least 2 reactants. GraphId: dfc07 [-:-] Miriam data (PUBMED: 23673625) for f4767 already exists. Ignoring... [HeterodimerAssociationReaction:d2dec] Reaction should contain at least 2 reactants. GraphId: d2dec [HeterodimerAssociationReaction:a3fd1] Reaction should contain at least 2 reactants. GraphId: a3fd1 [HeterodimerAssociationReaction:e13d7] Reaction should contain at least 2 reactants. GraphId: e13d7 [-:-] Miriam data (PUBMED: 30578919) for ddcb9 already exists. Ignoring... [-:-] Miriam data (PUBMED: 30578919) for ddcb9 already exists. Ignoring... [HeterodimerAssociationReaction:c9871] Reaction should contain at least 2 reactants. GraphId: c9871 [-:-] Miriam data (PUBMED: 23673625) for b23dc already exists. Ignoring... [HeterodimerAssociationReaction:eaf1e] Reaction should contain at least 2 reactants. GraphId: eaf1e [HeterodimerAssociationReaction:eb006] Reaction should contain at least 2 reactants. GraphId: eb006 [HeterodimerAssociationReaction:f08a5] Reaction should contain at least 2 reactants. GraphId: f08a5 [HeterodimerAssociationReaction:af66f] Reaction should contain at least 2 reactants. GraphId: af66f [HeterodimerAssociationReaction:ea2fa] Reaction should contain at least 2 reactants. GraphId: ea2fa [HeterodimerAssociationReaction:fec4a] Reaction should contain at least 2 reactants. GraphId: fec4a

- ACOT9: symbol species_138; in default; initial 0; UniProt Q9Y305 ACOT9
- SCPx (SCP2) [Peroxisomal side-chain shortening]: symbol species_139; initial 0; hgnc SCP2
- 7α-Hydroxy-3-oxochol-
4-en-24-oyl-taurine: symbol species_140; in default; initial 0
- 7α,(25R)26-Dihydroxycholesterol: symbol species_141; in default; initial 0. AKA 7α,26-dihydroxycholesterol; 7-alpha, (25R)26-diHC
- ACOT2: symbol species_142; in default; initial 0; UniProt P49753 ACOT2. "originally thought to be in peroxisome [PMID:10944470)], later found to be mitochondrial [PMID:16940157]" [https://www.uniprot.org/uniprot/P49753]
- BACS (SLC27A5) [default]: symbol species_143; initial 0; hgnc SLC27A5. Bile Acid CoA ligase (or synthetase) microsomal protein mostly expressed in liver [PMID:24309898, 25409824(mouse)]
- DBP [default]: symbol species_144; initial 0; hgnc DBP. D-biofinctional protein; aka MFE2, HSD17B4
- 7α-Hydroxy-3-oxochol-
4-en-24-oyl-CoA: symbol species_145; in Peroxisomal side-chain shortening; initial 0
- 7-Dehydrocholesterol: symbol species_146; in default; initial 0
- 7α,12α,25-Trihydroxycholest
-4-en-3,24-dione: symbol species_147; in default; initial 0. aka 7α,12α,25-Trihydroxycholest-4-en-3,24-dione
- CD4+ Th17 cells: symbol species_148; in default; initial 0. [https://en.wikipedia.org/wiki/T_helper_17_cell]
- 24S-Hydroxycholesterol: symbol species_149; in Blood-Brain-Barrier  ; initial 0. AKA (24S)-hydroxycholesterol Can corss the Blood-Brain-Barrier (to remove cholesterol from brain tissue) [PMID:8790411; 9717719]
- 3beta-Sulfooxy-7beta-N-acetylglucosaminyl
chol-5-en-24-oic acid : symbol species_150; in default; initial 0
- 5β-Cholestane-
3α,7α,12α,(25R)26-
tetrol: symbol species_151; in default; initial 0. aka (25R)-5beta-cholestane-3alpha,7alpha,12alpha,26-tetrol
- a9575: symbol species_152; in default; initial 0
- 7α,12α,24,25-Tetrahydroxycholest
-4-en-3-one: symbol species_153; in default; initial 0. aka 7α,12α,24,25-Tetrahydroxycholest-4-en-3-one
- 3β,5α-Dihydroxycholestan-6-one: symbol species_154; in default; initial 0
- Estrogen receptor alpha: symbol species_155; in default; initial 0; UniProt P03372 ESR1. Expressed in vascular cells.

Reactions
1. idcfba2f6 (biochemical reaction): 3β-Hydroxy-7-oxocholest-5-en-
(25R)26-oic acid => 3β,7β-Dihydroxycholest-5-en(25R)26-oic acid
   catalyst: HSD11B2
2. a8c42 (biochemical reaction): 7α,(25R)26−Dihydroxycholest
-4-en-3-one => 7α, 12α,(25R)26−
Trihydroxycholest
-4-en-3-one
   catalyst: CYP8B1
   PMID 31698146
3. a72ed (biochemical reaction): 7α,25-Dihydroxycholest
-4-en-3-one => 7α,12α,25-Trihydroxycholest
-4-en-3-one
   catalyst: CYP8B1
   PMID 31698146
4. ff613 (biochemical reaction): 7α,25-Dihydroxycholesterol => 7α,25-Dihydroxycholest
-4-en-3-one
   catalyst: HSD3B7 [default] (species_65)
   rhea 47157, PMID 31698146
5. b7c86 (biochemical reaction): Cholesterol => 7α-Hydroxycholesterol
   catalyst: CYP7A1
   rhea 21813, PMID 2335522, PMID 31698146, PMID 11013305, PMID 2384150
   7α-hydroxylation
6. eaf1e: (25R)26-Hydroxycholesterol
 => INSIG
   PMID 17428920
7. d2dec: 3β-Hydroxycholest
-5-en-(25R)-26-oic
acid => a9dc0
   PMID 11089551, PMID 25271621, PMID 19996111
8. b23dc (biochemical reaction): 5α,6α-Epoxycholesterol => Cholestane-3β,
5α,6β-triol
   catalyst: ChEH
   PMID 23673625
9. ed190 (biochemical reaction): 7-Oxocholesterol => 7β-Hydroxycholesterol
   catalyst: HSD11B1
10. fa5ac (biochemical reaction): Cholesterol => (25R)26-Hydroxycholesterol
 + CTX
   catalyst: CYP27A1 [default] (species_31)
   rhea 46401, PMID 31698146
11. ff890 (biochemical reaction): 7α,12α−Dihydroxycholest
-4-en-3-one => 7α, 12α,(25R)26−
Trihydroxycholest
-4-en-3-one
   catalyst: CYP27A1 [default] (species_12)
   PMID 31698146
12. e1085 (biochemical reaction): 7α-Hydroxy-3-oxochol-
4-en-24-oic acid => Chenodeoxycholic acid
   catalysts: AKR1C4, AKR1D1
13. id34ba375d (biochemical reaction): 3β,7β-Dihydroxychol-5-en-24-oic acid => BA-delta5-3beta,7beta-diol 7betaGlcNAc
   catalyst: UGT3A1
   PMID 33246156
14. ba980 (biochemical reaction): 5β-Cholestane-3α,7α,12α−triol => 5β-Cholestane-
3α,7α,12α,(25R)26-
tetrol
   catalyst: CYP27A1 [default] (species_12)
   PMID 31698146
15. c34ad (biochemical reaction): 7β-Hydroxycholesterol => 7β,(25R)26-Dihydroxycholesterol
   catalyst: CYP27A1 [default] (species_17)
16. fc89c: 24S-hydroxycholesterol <=> 24S-Hydroxycholesterol
17. bd2c0 (biochemical reaction): 7α,12α−Dihydroxy-5β-cholestan
-3-one => 5β-Cholestane-3α,7α,12α−triol
   catalyst: AKR1C4
   PMID 31698146
18. a4795 (biochemical reaction):  7α-Hydroxy-3-oxocholest-4-en
-(25R)26-oyl-CoA => 7α-Hydroxy-3-oxocholest
-4-en-(25S)26-oyl-CoA + AMACRD
   catalyst: AMACR [Peroxisomal side-chain shortening]
   PMID 31698146
19. faa6e (biochemical reaction): Cholesterol => 25-Hydroxycholesterol
   catalyst: CH25H
   rhea 21105, PMID 9852097, PMID 31698146, PMID 12543708
20. d6ec6 (catalysis): 3β-Hydroxy-7-oxocholest-5-en-
(25R)26-oic acid => 3β-Hydroxy-7-oxochol-5-en-
24-oic acid
21. b0790 (biochemical reaction): 7α,25-Dihydroxycholest
-4-en-3-one => 7α,25-Dihydroxy-3-oxocholest
-4-en-26-oic acid
   catalyst: CYP27A1 [default] (species_12)
   PMID 31698146
22. ac415 (biochemical reaction): 7α-Hydroxy-3,24-bisoxocholest-4-
en-(25R)26-oyl-CoA => 7α-Hydroxy-3-oxochol-
4-en-24-oyl-CoA + LKDMN
   catalyst: SCPx (SCP2) [Peroxisomal side-chain shortening]
   PMID 31698146
23. e9ab4: Dendrogenin A => ChEH
   PMID 23673625
24. id810b3f7f (biochemical reaction): 5α,6α-Epoxycholesterol => 5,6-epoxycholesterol
sulfate
   catalyst: SULT2B1
   PMID 32696532
25. a3fd1:  7α,25-Dihydroxycholesterol => EBI2
   PMID 21796211, PMID 21796212
   "7α,25-diHC is a potent agonist of the G protein-coupled receptor EBI2 (GPR183). 7α,25-diHC acts as a chemoattractant for immune cells expressing EBI2 by directing cell migration." Research findings in Mouse (Mus musculus) . [PMID: PubMed 21796212., 21796211].
26. c16de (biochemical reaction): 7α,(25R)26−Dihydroxycholest
-4-en-3-one => 7α-Hydroxy-3-
oxocholest-4-en-
(25R)26-oic acid
   catalyst: CYP27A1 [default] (species_12)
   PMID 31698146
27. de0fb (biochemical reaction): 7α−Hydroxycholest
-4-en-3-one [default] (species_104) => 7α,12α−Dihydroxycholest
-4-en-3-one
   catalyst: CYP8B1
   PMID 31698146
28. fa975 (biochemical reaction): 7α,12α−Dihydroxycholest
-4-en-3-one => 7α,12α−Dihydroxy-5β-cholestan
-3-one
   catalyst: AKR1D1
   PMID 31698146
   reduction reaction
29. bbcfc: 7α(25S)26-
Dihydroxycholesterol => EBI2
   PMID 31698146, PMID 30471425
30. d1fd1 (catalysis): Cholestane-3β,
5α,6β-triol => NP Type B
NPC1
NP type A
   Biomarker for
31. f4767 (biochemical reaction): 5α,6α-Epoxycholesterol + histamine => Dendrogenin A
   PMID 23673625
   aminolysis reaction
32. c578a (biochemical reaction): 7α, 12α,(25R)26−
Trihydroxycholest
-4-en-3-one => 7α,12α-Dihydroxy
-3-oxocholest-4-en-
(25R)26-oic acid
   catalyst: CYP27A1 [default] (species_12)
   PMID 31698146
33. c4331 (biochemical reaction): 7α, 12α,(25R)26−
Trihydroxycholest
-4-en-3-one => 7α,12α,(25R)26-
Trihydroxy-5β-
cholestan-3-one
   catalyst: AKR1D1
   PMID 31698146
34. ae3e9 (biochemical reaction): 5β-Cholestane-
3α,7α,12α,(25R)26-
tetrol => 3α,7α,12α−Trihydroxy-5β-cholestan
-(25R)26-oic acid
   catalyst: CYP27A1 [default] (species_12)
   PMID 31698146
35. a518b (biochemical reaction): 7α-Hydroxycholesterol => 7α−Hydroxycholest
-4-en-3-one [default] (species_104)
   catalyst: HSD3B7 [default] (species_115)
   rhea 11897, PMID 31698146
   oxidation
36. c4dc1 (biochemical reaction): 7α,12α,25-Trihydroxycholest
-4-en-3-one => 7α,12α,24,25-Tetrahydroxycholest
-4-en-3-one
   catalyst: CYP3A4 [default] (species_61)
   PMID 31698146, PMID 28322867
37. f46d3 (biochemical reaction): 24S-hydroxycholesterol => 7α,24S-Dihydroxycholesterol,
   catalyst: CYP39A1
   PMID 10748047, PMID 31698146, PMID 24309898
38. ae9da: 7α,(25R)26-Dihydroxycholesterol => ROR-γt 
   PMID 25092323
   "7β,26-dihydroxycholesterol (7β,26-diHC), presumably the 25R-epimer, as a potent agonist for RORγt" Research findings in Mouse (Mus musculus) .
39. id9cda1159 (biochemical reaction): BA-delta5-3beta,7beta-diol 7betaGlcNAc => 3beta-Sulfooxy-7beta-N-acetylglucosaminyl
chol-5-en-24-oic acid 
   catalyst: SULT2A1
   PMID 33246156
   EC:2.8.2.2
40. f5053 (biochemical reaction): Cholesterol => 24S-hydroxycholesterol
   catalyst: CYP46A1
   rhea 22717, PMID 10377398, PMID 14640697, PMID 18621681, PMID 31698146, PMID 24309898, PMID 12543708
41. d98e9 (biochemical reaction): 7α-Hydroxycholesterol => 7α,(25R)26-Dihydroxycholesterol + CTX
   catalyst: CYP27A1 [default] (species_31)
   (25R)26-hydroxylated
42. f16ad: 7α-Hydroxy-3-
oxocholest-4-en-
(25R)26-oic acid <=> 7α-Hydroxy-3-oxocholest
-4-en-(25R)26-oic acid
43. eb006: 7α,(25R)26-Dihydroxycholesterol => EBI2
44. c83fb (biochemical reaction): Cholesterol => 5α,6α-Epoxycholesterol
45. fec4a: 7α,25-Dihydroxycholesterol => EBI2
   PMID 21796211, PMID 21796212
   "7α,25-diHC is a potent agonist of the G protein-coupled receptor EBI2 (GPR183). 7α,25-diHC acts as a chemoattractant for immune cells expressing EBI2 by directing cell migration." Research findings in Mouse (Mus musculus) . [PMID: PubMed 21796212., 21796211].
46. f08a5: (25R)26-Hydroxycholesterol
 => a9dc0
   PMID 24288332, PMID 11089551, PMID 25271621, PMID 19996111
47. c39c4 (biochemical reaction): 25-Hydroxycholesterol =>  7α,25-Dihydroxycholesterol + HSDB
   catalyst: CYP7B1 [default] (species_111)
   rhea 24309, PMID 10748047, PMID 31698146, PMID 10588945, PMID 24491228, PMID 12543708, PMID 7925343
48. be46b (biochemical reaction): 7α,12α-Dihydroxy-3-oxo-5β-
cholestan-(25R)26-oic acid => 3α,7α,12α−Trihydroxy-5β-cholestan
-(25R)26-oic acid
   catalyst: AKR1C4
   PMID 31698146
49. b384f: 7α,24S-Dihydroxy-3-oxocholest
-4-en-(25R)26-oic acid <=> 7α,24S-Dihydroxy-3-oxocholest-
4-en-(25R)26-oic acid
50. e13d7: 7β,(25R)26-Dihydroxycholesterol => ROR-γt 
   PMID 25092323
   "7β,26-dihydroxycholesterol (7β,26-diHC), presumably the 25R-epimer, as a potent agonist for RORγt" Research findings in Mouse (Mus musculus) .
51. f6fd9 (biochemical reaction): 7α,(25R)26-Dihydroxycholesterol => 3β,7α-Dihydroxycholest
-5-en-(25R)26-oic 
acid
   catalyst: CYP27A1 [default] (species_31)
   PMID 31698146
52. idb3fc3de5 (biochemical reaction): 3β-Hydroxy-7-oxochol-5-en-
24-oic acid => 3β,7β-Dihydroxychol-5-en-24-oic acid
   catalyst: HSD11B1
   PMID 33246156
53. c5cc4: 24S-Hydroxycholesterol <=> 24S-hydroxycholesterol
54. a9b72 (biochemical reaction): 7α-Hydroxy-3-
oxocholest-4-en-
(25R)26-oic acid => 7α,12α-Dihydroxy
-3-oxocholest-4-en-
(25R)26-oic acid
   catalyst: CYP8B1
   PMID 31698146
55. bc75e (biochemical reaction): 7-Oxocholesterol => 26-Hydroxy-7-oxocholesterol
   catalyst: CYP27A1 [default] (species_17)
56. b83bb (biochemical reaction): 7α,24S-Dihydroxy-3-oxocholest-
4-en-(25R)26-oic acid => 7α,24S-Dihydroxy-3-oxocholest-
4-en-(25R)26-oyl CoA
   catalysts: BACS (SLC27A5) [Peroxisomal side-chain shortening], VLCS (SLC27A2)
   PMID 31698146
57. bef4a (biochemical reaction): 3β,7α-Dihydroxycholest
-5-en-(25R)26-oic 
acid => 7α-Hydroxy-3-
oxocholest-4-en-
(25R)26-oic acid
   catalyst: HSD3B7 [default] (species_50)
   PMID 31698146
58. ea2fa: 7α−Hydroxycholest
-4-en-3-one [default] (species_104) => ec298
   PMID 12569201
59. be262 (biochemical reaction): Cholesterol => 7β-Hydroxycholesterol
60. ab8f7 (biochemical reaction): 7α-Hydroxycholesterol => 7α(25S)26-
Dihydroxycholesterol
   catalyst: CYP3A4 [default] (species_137)
   PMID 31698146
61. fb88b (biochemical reaction): 7α-Hydroxycholesterol => 7α,25-Dihydroxycholesterol
   catalyst: CYP3A4 [default] (species_137)
   PMID 31698146
   Reaction also occurs in mouse: CYP3A11
62. e5a60 (biochemical reaction): 7α,24S-Dihydroxycholest
-4-en-3-one => 7α,24S-Dihydroxy-3-oxocholest
-4-en-(25R)26-oic acid
   catalyst: CYP27A1 [default] (species_12)
   PMID 31698146
63. c2030 (biochemical reaction): 7α,12α-Dihydroxy
-3-oxocholest-4-en-
(25R)26-oic acid => 7α,12α-Dihydroxy-3-oxo-5β-
cholestan-(25R)26-oic acid
   catalyst: AKR1D1
   PMID 31698146
64. c9871: 24S-hydroxycholesterol => cd4b1
   PMID 9013544
65. a0e13 (catalysis): DHCR7 [default] (species_97) => SLOS
66. ad1bb (biochemical reaction): 7α-Hydroxy-3-oxochol-
4-en-24-oyl-CoA => 7α-Hydroxy-3-oxochol-
4-en-24-oyl-glycine + FHCA
   catalyst: BAAT
   PMID 31698146, PMID 11673457, PMID 22465940
67. af66f: 3β,7α-Dihydroxycholest
-5-en-(25R)26-oic 
acid => a9dc0
   PMID 11089551, PMID 25271621, PMID 19996111
68. a33b9 (biochemical reaction): 7α,12α,24,25-Tetrahydroxycholest
-4-en-3-one => 7α,12α,25-Trihydroxycholest
-4-en-3,24-dione
   PMID 31698146, PMID 28322867
69. ebde5 (biochemical reaction): 7α,(25R)26-Dihydroxycholesterol => 7α,(25R)26−Dihydroxycholest
-4-en-3-one
   catalyst: HSD3B7 [default] (species_50)
   PMID 31698146
70. e1a9d (biochemical reaction): 7α(25S)26-
Dihydroxycholesterol => 7α(25S)26-Dihydroxycholest
-4-en-3-one
   catalyst: HSD3B7 [default] (species_65)
   PMID 31698146
71. c2521 (biochemical reaction): 7α,12α,(25R)26-
Trihydroxy-5β-
cholestan-3-one => 7α,12α-Dihydroxy-3-oxo-5β-
cholestan-(25R)26-oic acid
   catalyst: CYP27A1 [default] (species_12)
   PMID 31698146
72. d2521 (biochemical reaction): 7α,12α,25-Trihydroxycholest
-4-en-3,24-dione => 7α,12α-Dihydroxy-3-oxochol-4-en-24-oic
   PMID 31698146, PMID 30578919
73. c4839 (biochemical reaction): 7α,24S-Dihydroxy-3-oxocholest-
4-en-(25R)26-oyl CoA => 7α-Hydroxy-3,24-bisoxocholest-4-
en-(25R)26-oyl-CoA
   catalyst: LBP
   PMID 31698146
74. d47ee (biochemical reaction): Cholestane-3β,
5α,6β-triol => 3β,5α-Dihydroxycholestan-6-one
   catalyst: HSD11B2
   PMID 23673625
75. f2677 (biochemical reaction): 7α,12α,(25R)26-
Trihydroxy-5β-
cholestan-3-one => 5β-Cholestane-
3α,7α,12α,(25R)26-
tetrol
   catalyst: AKR1C4
   PMID 31698146
76. c3c12 (biochemical reaction): 7-Dehydrocholesterol => Cholesterol
   catalyst: DHCR7 [default] (species_78)
77. e653d (biochemical reaction): 7α-Hydroxy-3-oxocholest
-4-en-(25R)26-oic acid =>  7α-Hydroxy-3-oxocholest-4-en
-(25R)26-oyl-CoA
   catalysts: BACS (SLC27A5) [Peroxisomal side-chain shortening], VLCS (SLC27A2)
   PMID 31698146
78. bdd99: DHCR7 [default] (species_97) <=> D8D7I + ChEH
   Dimer formation
79. dd3e9 (biochemical reaction): CD4+ Th17 cells => a9575
   PMID 25092323
   Research findings in Mouse (Mus musculus).
80. a2209 (biochemical reaction): (25R)26-Hydroxycholesterol
 => 3β-Hydroxycholest
-5-en-(25R)-26-oic
acid + CTX
   catalyst: CYP27A1 [default] (species_31)
   PMID 31698146
81. id2cd1b61a (biochemical reaction): BA-delta5-3beta,7beta-diol 7betaGlcNAc => 3beta-hydroxy-7beta-N-acetylglucosaminyl
chol-5-en-24-oylglycine
82. bf075 (biochemical reaction): 7α,24R-Dihydroxy-3-oxocholest-
4-en-(25R)26-oyl-CoA => 7α-Hydroxy-3,24-bisoxocholest-4-
en-(25R)26-oyl-CoA + DBPD
   catalyst: DBP [Peroxisomal side-chain shortening]
   PMID 31698146
   oxidised by HSD activity of DBP
83. e1ecc (biochemical reaction): Cholesterol => 25-Hydroxycholesterol
   catalyst: CYP3A4 [default] (species_76)
   PMID 21576599, PMID 31698146
84. a3340 (catalysis): 3β,7β-Dihydroxycholest-5-en(25R)26-oic acid => 3β,7β-Dihydroxychol-5-en-24-oic acid
85. a9e9e (biochemical reaction): 7α,24S-Dihydroxycholesterol, => 7α,24S-Dihydroxycholest
-4-en-3-one
   catalyst: HSD3B7 [default] (species_50)
   PMID 31698146
86. c4828 (biochemical reaction): (25R)26-Hydroxycholesterol
 => 7α,(25R)26-Dihydroxycholesterol + SPG5
   catalyst: CYP7B1 [default] (species_116)
87. bd9bf: 24S-hydroxycholesterol => INSIG
   PMID 17428920
88. b97d1 (biochemical reaction): 3β-Hydroxycholest
-5-en-(25R)-26-oic
acid => 3β,7α-Dihydroxycholest
-5-en-(25R)26-oic 
acid
   catalyst: CYP7B1 [default] (species_116)
   PMID 31698146
89. a2f65 (biochemical reaction):  7α,25-Dihydroxycholesterol => 7α,25-Dihydroxycholest
-4-en-3-one
   catalyst: HSD3B7 [default] (species_50)
   PMID 31698146
   Exact route for metabolism of 7alpha,25-diHCO are still to be fully established [PMID:31698146]
90. fe07d (biochemical reaction): 7α-Hydroxy-3-oxocholest-
4,24(E)-dien-26-oyl-CoA => 7α,24S-Dihydroxy-3-oxocholest-
4-en-(25R)26-oyl CoA
   catalyst: LBP
   PMID 31698146
91. f8e43: ec298 => CYP3A4 [default] (species_137)
   PMID 12569201
92. ec457: 7α,25-Dihydroxycholesterol => EBI2
   PMID 31698146, PMID 30471425
93. dfc07: (25R)26-Hydroxycholesterol
 => ad306
   PMID 24288332, PMID 17872378, PMID 28923174, PMID 17873880
   "(25R)26-HC is a selective estrogen receptor (ER) modulator, expressed in vascular cells." [PMID: 17873880]
94. fcc5d (biochemical reaction): 7-Dehydrocholesterol => 7-Oxocholesterol
   catalyst: CYP7A1
95. id9b11c796 (biochemical reaction): 3β-Hydroxy-7-oxocholest-5-en-
(25R)26-oic acid => 3β,7β-Dihydroxycholest-5-en(25R)26-oic acid
   catalyst: HSD11B1
   PMID 33246156
96. ddcb9 (biochemical reaction): 7α,12α-Dihydroxy-3-oxochol-4-en-24-oic => Cholic acid
   catalysts: AKR1C4, AKR1D1
   PMID 31698146, PMID 30578919
97. e4957 (biochemical reaction): 7α-Hydroxy-3-oxochol-
4-en-24-oyl-CoA => 7α-Hydroxy-3-oxochol-
4-en-24-oic acid
   catalyst: ba536
   PMID 31698146, PMID 11673457, PMID 22465940
98. ide958e1d4 (biochemical reaction): BA-delta5-3beta,7beta-diol 7betaGlcNAc => 3beta-hydroxy-7beta-N-acetylglucosaminyl
chol-5-en-24-oyltaurine 
99. e6913 (biochemical reaction): 7β,(25R)26-Dihydroxycholesterol => 3β,7β-Dihydroxycholest-5-en(25R)26-oic acid
   catalyst: CYP27A1 [default] (species_17)
100. c9f57 (biochemical reaction): 7α-Hydroxy-3-oxochol-
4-en-24-oyl-CoA => 7α-Hydroxy-3-oxochol-
4-en-24-oyl-taurine
   PMID 31698146
101. d7f37 (biochemical reaction): 26-Hydroxy-7-oxocholesterol => 3β-Hydroxy-7-oxocholest-5-en-
(25R)26-oic acid
102. f9e49 (biochemical reaction): 7α-Hydroxy-3-oxochol-
4-en-24-oyl-glycine => 7α-Hydroxy-3-oxochol-
4-en-24-oic acid
   PMID 31698146
103. e54a8 (biochemical reaction): 7α-Hydroxy-3-oxocholest-
4,24(E)-dien-26-oyl-CoA => 7α,24R-Dihydroxy-3-oxocholest-
4-en-(25R)26-oyl-CoA + DBPD
   catalyst: DBP [Peroxisomal side-chain shortening]
   PMID 31698146
   hydrolysis
104. d3cd1 (biochemical reaction): 7α−Hydroxycholest
-4-en-3-one [default] (species_104) => 7α,(25R)26−Dihydroxycholest
-4-en-3-one
   catalyst: CYP27A1 [default] (species_12)
   PMID 31698146
105. b6096: 7α-Hydroxycholesterol <=> 7α-Hydroxycholesterol
106. efa1e (biochemical reaction): 7α,12α−Dihydroxy-5β-cholestan
-3-one => 7α,12α,(25R)26-
Trihydroxy-5β-
cholestan-3-one
   catalyst: CYP27A1 [default] (species_12)
   PMID 31698146
107. be3bc (biochemical reaction): 7α-Hydroxy-3-oxocholest
-4-en-(25S)26-oyl-CoA => 7α-Hydroxy-3-oxocholest-
4,24(E)-dien-26-oyl-CoA + CBAS6
   catalyst: ACOX2 [Peroxisomal side-chain shortening]
   PMID 31698146
   double bond with E stereochemistry between C-24 and C-25
108. aa286 (biochemical reaction): 3α,7α,12α−Trihydroxy-5β-cholestan
-(25R)26-oic acid => Cholic acid
   catalysts: ACOX2 [default], SCPx (SCP2) [default], BACS (SLC27A5) [default], ACOT [default] (species_52), AMACR [default]